# solute carrier family 39 (zinc transporter), member 6
KEGG ortholog K14712
Symbol: SLC39A6, LIV1, ZIP6

Pathways:
- Alzheimer disease (map05010)
- Parkinson disease (map05012)

Functional classification:
- KEGG Orthology (KO) > Brite Hierarchies > Protein families: signaling and cellular processes > Transporters
- Transporters > Solute carrier family (SLC) > SLC39: Metal ion transporter

Genes in model organisms:
- Homo sapiens (human): SLC39A6
- Mus musculus (house mouse): Slc39a6
- Rattus norvegicus (rat): Slc39a6
- Danio rerio (zebrafish): slc39a6

Cross-references:
- GO: 0005385
- TC: 2.A.5.4.2 2.A.5.4.13

References:
- Suzuki A and Endo T. Ermelin, an endoplasmic reticulum transmembrane protein, contains the novel HELP domain conserved in eukaryotes. Gene 284:31-40 (2002) doi:10.1016/S0378-1119(01)00885-X
